SAGE1 (Homo sapiens): relations recorded in Comparative Toxicogenomics Database

SAGE1 is affected by aflatoxin B1 [PMID 30157460]; benzo[a]pyrene [PMID 27901495]; benzo[e]pyrene [PMID 30157460]; cyclosporin A [PMID 20106945]; methapyrilene [PMID 30157460]; paracetamol [PMID 26690555]; silicon dioxide [PMID 25895662]; sodium arsenite [PMID 25879800].